Pathway figure: Evolving role of TAMs in PCa: from initiation to metastasis
Paper: The Research Progress of Tumor‐Associated Macrophages in Prostate Cancer. Si Shen, et al. J Immunol Res. 2026;2026(NA). PMC13238244, F2
Possible Homo sapiens genes, matched automatically to the figure's text: TAM, STAT3, AR, SPP1

Caption: The evolving role of TAMs in PCa: from initiation to metastasis. (A) Immunostimulatory TAMs (proliferative TAMs) upregulate NOX, releasing large amounts of ROS that induce the degradation of NKX3.1, thereby damaging the DNA of normal prostate epithelial cells. (B) Chronic inflammation and transitional TAMs (such as immunoregulatory TAMs) synergistically release IL‐6, which upregulates the expression of the androgen receptor (AR) and its variant AR‐V7 via the STAT3 pathway, thereby enabling tumor cells to acquire androgen‐independent growth ability. (C) TAMs highly express and secrete numerous EMT‐inducing factors, such as TGF‐β, which promote the EMT process. This leads to the loss of intercellular connections in tumor cells and enhances their migratory ability. (D) At the osteolytic lesion stage, proangiogenic TAMs secrete VEGF‐A and MMP9, which interact to promote osteolysis and ultimately stimulate tumor cell proliferation；SPP1hi‐TAMs highly express the ectonucleotidases CD39 and CD73. CD39 hydrolyzes extracellular ATP/ADP to AMP, which is subsequently converted by CD73 into adenosine. The resulting adenosine binds to the A2A and A2B receptors on T cells, activating the Gs protein–adenylate cyclase–cAMP signaling pathway and thereby inducing multiple immunosuppressive effects
